BCOR mutation
KEGG variant 54880v1, Homo sapiens
Type: Loss of function
Gene: BCOR  BCL6 corepressor

Variations
  mutations; OmimVar: 300485

Networks
  Epigenetic regulation by Polycomb complexes (nt06523)

Diseases
  Microphthalmia, syndromic (H02170)

References
  Hilton E et al. BCOR analysis in patients with OFCD and Lenz microphthalmia syndromes, mental retardation with ocular anomalies, and cardiac laterality defects. Eur J Hum Genet 17:1325-35 (2009) doi:10.1038/ejhg.2009.52
